Reactions of a pathway with the enzymes measured for them
1. O2 + Cysteamine <-> Hypotaurine
2. Taurine + Choloyl-CoA <-> Coenzyme A + Taurocholate
   bile acid-CoA:amino acid N-acyltransferase (EC 2.3.1.65): Bos taurus; Gallus gallus; Homo sapiens BAAT (Q14032); Mus musculus Baat (Q91X34); Rattus norvegicus Baat (Q63276)
3. ATP + Acetate <-> ADP + Acetyl phosphate
   acetate kinase (EC 2.7.2.1): Enterococcus faecalis ackA (Q833H0); Escherichia coli ackA (P0A6A3); Lactococcus lactis subsp. cremoris; Lactococcus lactis subsp. lactis; Methanosarcina thermophila ackA (P38502)
   carbamate kinase (EC 2.7.2.2): Enterococcus faecalis arcC1 (P0A2X7), arcC2 (P59625)
   propionate kinase (EC 2.7.2.15): Salmonella typhimurium tdcD (O06961)
   activators (+): Guanidium chloride
   inhibitors (-): Adenosine 5-O-(3-thiotriphosphate); CrATP
   cofactors: Mg2+
4. L-Cysteine + O2 <-> 3-Sulfino-L-alanine
   cysteine dioxygenase (EC 1.13.11.20): Arabidopsis thaliana PCO3 (Q1G3U6), PCO2 (Q8LGJ5), PCO1 (Q9LXG9), PCO5 (Q9LXT4), PCO4 (Q9SJI9); Bacillus cereus BC_2617 (Q81CX4); Bacillus subtilis cdoA (O32085); Rattus norvegicus Cdo1 (P21816); Streptomyces coelicolor SCO5772 (O50490), SCO3035 (Q9KZL0)
   activators (+): L-Ascorbate
   inhibitors (-): Cysteamine; D-Cysteine; S-Carboxyethyl-L-cysteine; S-Carboxymethyl-L-cysteine; S-Methyl-L-cysteine
   cofactors: Fe2+
5. L-Cysteine + Sulfite <-> Hydrogen sulfide + L-Cysteate
6. Phosphate + Acetyl-CoA <-> Coenzyme A + Acetyl phosphate
   phosphate acetyltransferase (EC 2.3.1.8): Escherichia coli pta (P0A9M8); Lactococcus lactis subsp. cremoris; Lactococcus lactis subsp. lactis; Methanosarcina thermophila pta (P38503)
   phosphate butyryltransferase (EC 2.3.1.19): Clostridium acetobutylicum
7. Taurine + (5-L-Glutamyl)-peptide <-> Peptide + 5-Glutamyl-taurine
8. NAD+ + H2O + Hypotaurine <-> NADH + H+ + Taurine
9. 3-Sulfino-L-alanine <-> CO2 + Hypotaurine
   sulfinoalanine decarboxylase (EC 4.1.1.29): Homo sapiens GADL1 (Q6ZQY3)
   cofactors: Pyridoxal phosphate
10. L-Cysteate <-> CO2 + Taurine
11. 2-Oxoglutarate + Taurine <-> L-Glutamate + Sulfoacetaldehyde
12. H2O + Taurine + Acceptor <-> NH3 + Sulfoacetaldehyde + Reduced acceptor
13. O2 + 2-Oxoglutarate + Taurine <-> CO2 + Succinate + Aminoacetaldehyde + Sulfite
   taurine dioxygenase (EC 1.14.11.17): Escherichia coli tauD (P37610)
14. Pyruvate + Taurine <-> L-Alanine + Sulfoacetaldehyde
   taurine---pyruvate aminotransferase (EC 2.6.1.77): Bilophila wadsworthia tpa (Q9APM5)
15. Taurine <-> Taurocyamine
16. NAD+ + H2O + L-Glutamate <-> NADH + H+ + NH3 + 2-Oxoglutarate
   glutamate dehydrogenase [NAD(P)+] (EC 1.4.1.3): Bos taurus GLUD1 (P00366); Homo sapiens GLUD1 (P00367), GLUD2 (P49448); Mustela vison; Pyrococcus furiosus gdhA (P80319); Pyrococcus horikoshii gdhA (P0CL73); Rattus norvegicus Glud1 (P10860); Spermophilus richardsonii; Sulfolobus solfataricus gdhA-2 (P80053); Thermococcus kodakaraensis gdhA (O59650)
   glutamate dehydrogenase (EC 1.4.1.2): Bacillus subtilis rocG (P39633); Chlamydomonas reinhardtii gdh (Q7XXT3); Clostridium symbiosum; Dictyostelium discoideum gluD (Q54KB7); Escherichia coli gdhA (P00370); Laccaria bicolor; Mycobacterium smegmatis gdh (A0R1C2), garA (P9WJA9); Pyrobaculum islandicum Q9Y8I4
   glutamate dehydrogenase (NADP+) (EC 1.4.1.4): Salmonella typhimurium gdhA (P15111)
   activators (+): ADP; AMP; KCl; Leucine; NaCl; NaI; Sodium acetate
   inhibitors (-): ATP; Diethylstilbestrol; GTP; GarA; KCl; NaCl; NaI; Palmitoyl-CoA; Potassium nitrate; Sodium acetate; Sulfite
17. Phosphate + Sulfoacetaldehyde <-> Acetyl phosphate + Sulfite
18. NAD+ + H2O + Sulfoacetaldehyde <-> NADH + H+ + Sulfoacetate
19. Sulfoacetaldehyde + Reduced acceptor <-> Acceptor + 2-Hydroxyethanesulfonate
20. NAD+ + H2O + L-Alanine <-> Pyruvate + NADH + H+ + NH3
   valine dehydrogenase (NADP+) (EC 1.4.1.8): Streptomyces fradiae vdh (P40176)
   alanine dehydrogenase (EC 1.4.1.1): Bacillus subtilis ald (Q08352)
   inhibitors (-): D-Alanine; D-Lactate; L-Lactate; Oxamate
21. ATP + Taurocyamine <-> ADP + N-Phosphotaurocyamine

Pathway: Taurine and hypotaurine metabolism (SABIO-RK).